Prostaglandin E2 (PGE2) biosynthetic pathway
Microsomal prostaglandin E synthase-1: the inducible synthase for prostaglandin E2. Annaleise V Sampey, et al. Arthritis Res Ther. 2005;7(3):114-117. PMC1174970, F1

The prostaglandin E2 (PGE2) biosynthetic pathway. DP, PGD2 receptor; EP, PGE2 receptor; FP, PGF2α receptor; mPGES, microsomal prostaglandin E synthase; PG, prostaglandin; TP, thromboxane A2 receptor; TXA2, thromboxane A2.
